Reaction: H2O + O2 + N1-Acetylspermine <-> H2O2 + Spermidine + 3-Acetamidopropanal (SABIO-RK)

Mammalia: N1-acetylpolyamine oxidase (EC 1.5.3.13). Source: Mathematical modeling of polyamine metabolism in mammals (PMID 16709566).
  - N1-Acetylspermine + O2 + H2O => H2O2 + 3-Acetamidopropanal + Spermidine; inhibited by N1-Acetylspermidine, Spermine; concentration(Spermidine) 1e-08 M, Km(Spermine) 1.5e-05 M, Km(N1-Acetylspermidine) 1.4e-05 M, Km(N1-Acetylspermine) 6e-07 M, volume 1 l, Vmax 1.725e-07 M s^-1, Km(Spermidine) 5e-05 M, concentration(N1-Acetylspermine) 1e-08 M, concentration(Spermine) 1e-08 M, concentration(N1-Acetylspermidine) 1e-08 M
Mus musculus: N1-acetylpolyamine oxidase (EC 1.5.3.13), Paox (Q8C0L6). Source: Cloning, sequencing, and heterologous expression of the murine peroxisomal flavoprotein, N1-acetylated polyamine oxidase (PMID 12660232).
  - H2O + N1-Acetylspermine + O2 => H2O2 + Spermidine + 3-Acetamidopropanal; cofactor FAD; rate law Ping Pong; recombinant; pH 7.6, 30 °C; kcat 4.53 ± 0.05 s^-1, kcat/Km(N1-Acetylspermine) 2.54e+06 ± 1e+04 M^-1 s^-1, concentration(unknown compound) 8e-05 to 0.00016 mg/ml, Km(N1-Acetylspermine) 1.78e-06 ± 1e-07 M, concentration(O2) 0.000237 M
  - H2O + O2 + N1-Acetylspermine => H2O2 + 3-Acetamidopropanal + Spermidine; inhibited by N8-Acetylspermidine; cofactor FAD; rate law Competitive inhibition; recombinant; pH 7.6, 30 °C; concentration(O2) 0.000237 M, Ki(N8-Acetylspermidine) 7e-05 ± 7e-06 M, concentration(unknown compound) 8e-05 to 0.00016 mg/ml
  - N1-Acetylspermine + O2 + H2O => 3-Acetamidopropanal + Spermidine + H2O2; inhibited by Spermine; cofactor FAD; rate law Competitive inhibition; recombinant; pH 7.6, 30 °C; Ki(Spermine) 0.00075 ± 8e-05 M, concentration(O2) 0.000237 M, concentration(unknown compound) 8e-05 to 0.00016 mg/ml
  - O2 + H2O + N1-Acetylspermine => 3-Acetamidopropanal + H2O2 + Spermidine; cofactor FAD; rate law Competitive product inhibition; recombinant; pH 7.6, 30 °C; Ki(Spermidine) 0.00019 ± 2e-05 M, concentration(unknown compound) 8e-05 to 0.00016 mg/ml, concentration(O2) 0.000237 M
  - N1-Acetylspermine + H2O + O2 => Spermidine + H2O2 + 3-Acetamidopropanal; inhibited by Putrescine; cofactor FAD; rate law Competitive inhibition; recombinant; pH 7.6, 30 °C; Ki(Putrescine) 0.001 ± 0.0001 M, concentration(unknown compound) 8e-05 to 0.00016 mg/ml, concentration(O2) 0.000237 M
  - O2 + H2O + N1-Acetylspermine => H2O2 + Spermidine + 3-Acetamidopropanal; cofactor FAD; rate law Ping Pong; recombinant; pH 7.6, 30 °C; concentration(O2) 0.00018 ± 2e-05 M, concentration(N1-Acetylspermine) 0 to 0.0037 M, kcat 8 ± 0.8 s^-1, concentration(unknown compound) 8e-05 to 0.00016 mg/ml, concentration(O2) 0 to 0.0012 M, Km(N1-Acetylspermine) 3.1e-06 ± 3e-07 M, kcat/Km(O2) 4.4e+04 ± 4000 M^-1 s^-1